Organism: Homo sapiens

Regulation collected from pathway and interaction resources:
STAT1 (Signal transducer and activator of transcription 1-alpha/beta) induces transcription of [this gene product] [DoRothEA-A, HOCOMOCO, KEGG, PAZAR, DoRothEA confidence A; PMID 19122651]

Intercellular roles and location: intracellular

Target: ZNF79
Identifier: Q15937
Protein name: Zinc finger protein 79